Organism: Listeria seeligeri serovar 1/2b str. SLCC3954
Source: RegPrecise 3
Regulator type: Transcription factor
Regulation mode: repressor
Size: 10 genes in 2 operons
Method: comparative genomics reconstruction; positions are relative to the first gene's start codon

Regulated operons:
- hisZ-hisG-hisD-hisB-hisH-hisA-hisF-hisI-hisE. Site: CGCTTTAACGTGCTAATATG at -54 (score 6.1). Genes: hisZ (lse_0477): ATP phosphoribosyltransferase regulatory subunit (EC 2.4.2.17); hisG (lse_0476): ATP phosphoribosyltransferase catalytic subunit (EC 2.4.2.17); hisD (lse_0475): Histidinol dehydrogenase (EC 1.1.1.23); hisB (lse_0474): Imidazoleglycerol-phosphate dehydratase (EC 4.2.1.19); hisH (lse_0473): Imidazole glycerol phosphate synthase amidotransferase subunit (EC 2.4.2.-); hisA (lse_0472): Phosphoribosylformimino-5-aminoimidazole carboxamide ribotide isomerase (EC 5.3.1.16); hisF (lse_0471): Imidazole glycerol phosphate synthase cyclase subunit (EC 4.1.3.-); hisI (lse_0470): Phosphoribosyl-AMP cyclohydrolase (EC 3.5.4.19); hisE (lse_0469): Phosphoribosyl-ATP pyrophosphatase (EC 3.6.1.31).
- hisJ. Site: CATATTAGCACGTTAAAGCG at -107 (score 6.1). Genes: hisJ (lse_0478): Histidinol-phosphatase (EC 3.1.3.15).

Regulon: HisR regulon
Biological process: Histidine biosynthesis
Effector: Histidine
Regulator family: TrpR
Regulator locus tag: lse_1735
Regulog: HisR - Listeriaceae
